A drug

Properties
- Formula: C8H10N4O2
- Exact mass: 194.0804
- Mol weight: 194.19
- Source: Coffea arabica

Efficacy
- Stimulant (central), Adenosine receptor antagonist, Phosphodiesterase inhibitor

Targets
- ADORA1
- ADORA2A
- PDE

Pathways of the targets
- Calcium signaling pathway (hsa04020)
- cAMP signaling pathway (hsa04024)
- Neuroactive ligand-receptor interaction (hsa04080)
- Vascular smooth muscle contraction (hsa04270)

Metabolism
- Enzyme: CYP1A2; CYP3A4, CYP2E1

Class
- Respiratory system agent
- DG01616  Xanthine derivative
- DG01612  Xanthine-type central nervous system stimulant
- Metabolizing enzyme substrate
- DG01892  CYP1A2 substrate
- DG02855  CYP2E1 substrate
- DG01633  CYP3A/CYP3A4 substrate
- DG02913  CYP3A4 substrate

This drug is Caffeine (USP).
KEGG drug D00528
Also called: Anhydrous caffeine (JP19); Anhydrous caffeine (TN); Respia (TN)

Classification
- Anatomical Therapeutic Chemical (ATC) classification > D DERMATOLOGICALS > D11 OTHER DERMATOLOGICAL PREPARATIONS > D11A OTHER DERMATOLOGICAL PREPARATIONS > D11AX Other dermatologicals > D11AX26 Caffeine
- Anatomical Therapeutic Chemical (ATC) classification > N NERVOUS SYSTEM > N06 PSYCHOANALEPTICS > N06B PSYCHOSTIMULANTS, AGENTS USED FOR ADHD AND NOOTROPICS > N06BC Xanthine derivatives > N06BC01 Caffeine
- Therapeutic category of drugs in Japan > 2  Agents affecting individual organs > 21  Cardiovascular agents > 211  Cardiotonics > 2115  Caffeines
- Classification of Japanese OTC drugs > Agents for nervous and sensory systems > 05 Alertness drug
- Risk category of Japanese OTC drugs > Third-class OTC drugs > Inorganic and organic chemicals > Anhydrous caffeine
- Drug groups > Respiratory system agent > DG01616  Xanthine derivative > DG01612  Xanthine-type central nervous system stimulant > DG00974  Caffeine
- Drug groups > Metabolizing enzyme substrate > DG01892  CYP1A2 substrate > DG00974  Caffeine
- Drug groups > Metabolizing enzyme substrate > DG02855  CYP2E1 substrate > DG00974  Caffeine
- Drug groups > Metabolizing enzyme substrate > DG01633  CYP3A/CYP3A4 substrate > DG02913  CYP3A4 substrate > DG00974  Caffeine
- Target-based classification of drugs > G Protein-coupled receptors > Rhodopsin family > Adenosine > ADORA1
- Target-based classification of drugs > G Protein-coupled receptors > Rhodopsin family > Adenosine > ADORA2A
- Target-based classification of drugs > Enzymes > Hydrolases (EC3) > Phosphodiesterases > PDE
- Drugs listed in the Japanese Pharmacopoeia > Chemicals
- Drug metabolizing enzymes and transporters [br08309.html] > Drug metabolizing enzymes
- Rx-to-OTC switch list in the USA [br08315.html]

Comment
- Xanthine derivative
- Same as: C07481
- Therapeutic category: 2115
- ATC code: D11AX26 N06BC01
- Chemical structure group: DG00974
- Product (DG00974): D00528<JP> D01453<JP> D07603<US>
- Product (mixture): D02409<JP> D03976<JP> D04044<JP> D04046<JP> D07585<JP> D07600<US> D11849<US> D11850<US> D11851<US> D11859<US> D11860<US> D12295<US>

Cross-references
- CAS: 58-08-2
- PubChem: 7847594
- ChEBI: 27732
- PDB-CCD: CFF[PDBj]
- LigandBox: D00528
- J-GLOBAL: J2.330B
